Gdf9 (MGI:MGI:95692)
GO-CAM causal activity model. Organism: Mus musculus.

Annotated activities:
- Gdf9 acts causally upstream of or within oocyte growth (occurs in oocyte; occurs in ovary growing follicle) [mutant phenotype: PMID 17641088]
- Gdf9 acts causally upstream of or within negative regulation of cell growth [mutant phenotype: PMID 17641088]
Other statements:
- Gdf9 (located in cytoplasm (part of oocyte)) [direct assay: PMID 19480014]